Reaction: Ala L Thr L [side 1] = Ala L Thr L [side 2]
Mass and charge balanced. Transport between compartments.

The same reaction in each source database:
- BiGG: Ala L Thr L C7H14N2O4 [model boundary] = Ala L Thr L C7H14N2O4 [extracellular]

Names: Ala L Thr L exchange

Source identifiers: BiGG EX_ala_L_Thr__L_e
MetaNetX MNXR142919
